L-valine biosynthesis in Shewanella loihica (strain ATCC BAA-1088 / PV-4)

Class: Amino-acid biosynthesis

Sub-pathway: L-valine from pyruvate
Step 3 of 4: Dihydroxy-acid dehydratase, gene ilvD (Shew_0292), UniProt A3Q9L6, EC 4.2.1.9
  (2R)-2,3-dihydroxy-3-methylbutanoate => 3-methyl-2-oxobutanoate + H2O [RHEA:24809]
  (2R,3R)-2,3-dihydroxy-3-methylpentanoate => (S)-3-methyl-2-oxopentanoate + H2O [RHEA:27694]
  Cofactors: [2Fe-2S] cluster, Mg(2+)
  Evidence for the pathway: by sequence model
